Organism: Homo sapiens
Source: miRTarBase
Content: experimentally tested microRNA to target interactions; genes are those of the organism named

Weak evidence from HITS-CLIP, PMID 19536157 (3):
PDE4C, LMTK2, CLMN

Weak evidence from HITS-CLIP, PMID 23313552 (1):
FLOT2

Weak evidence from HITS-CLIP, PMID 23824327 (9):
CRY2, MPPE1, ZNF621, NADSYN1, EGFLAM, TNFRSF13C, BLTP3B, CRK, MUTYH

Weak evidence from HITS-CLIP, PMID 27418678 (3):
ANXA4, ACSM2A, NRXN1

Weak evidence from PAR-CLIP, PMID 20371350 (5):
ARF1, DNAJC10, EXOSC2, ZNF763, ZNF83

Weak evidence from PAR-CLIP, PMID 21572407 (1):
TAOK1

Weak evidence from PAR-CLIP, PMID 22012620 (5):
GYPA LRATD2 ARHGEF17 IKBKG STX7

Weak evidence from PAR-CLIP, PMID 22100165 (3):
- CSKMT (citrate synthase lysine methyltransferase)
- HLF (HLF transcription factor, PAR bZIP family member)
- MOCOS (molybdenum cofactor sulfurase)

Weak evidence from PAR-CLIP, PMID 22291592 (1):
TBX15

Weak evidence from PAR-CLIP, PMID 23446348 (2):
GADL1, ZNF772

Weak evidence from PAR-CLIP, PMID 23592263 (11):
FOXQ1, PEX10, PIN1, CEP162, PABPN1, ZNF609, SUMO2, CSTF1, PIK3C2B, HNRNPUL1, BCL2L2-PABPN1

Weak evidence from PAR-CLIP, PMID 26701625 (2):
- MPP2 (MAGUK p55 scaffold protein 2)
- UBL5 (ubiquitin like 5)

Weak evidence from PAR-CLIP, PMID 27292025 (3):
WIPF2, ZNF623, CLASP1

microRNA: hsa-miR-4320
